Reaction: H(+) [side 1] + 8-Dehydrocholesterol [side 2] + ADP [side 1] + phosphate [side 1] = 8-Dehydrocholesterol [side 1] + ATP [side 1] + H2O [side 1]
Mass and charge balanced. Transport between compartments.
Compounds:
- H(+) (MNXM1; mnx:PROTON), H, charge 1, SMILES [H+]
- 8-Dehydrocholesterol (MNXM39317; chebi:89982), C27H44O, charge 0, SMILES CC(C)CCC[C@@H](C)[C@H]1CC[C@H]2C3=C(CC[C@]12C)[C@@]1(C)CC[C@H](O)CC1=CC3
- ADP (MNXM40333; chebi:456216), C10H12N5O10P2, charge -3, SMILES NC1=NC=NC2=C1N=CN2[C@@H]1O[C@H](COP(=O)([O-])OP(=O)([O-])[O-])[C@@H](O)[C@H]1O
- phosphate (MNXM9; chebi:43474), HO4P, charge -2, SMILES [H]OP(=O)([O-])[O-]
- ATP (MNXM3; chebi:30616), C10H12N5O13P3, charge -4, SMILES NC1=NC=NC2=C1N=CN2[C@@H]1O[C@H](COP(=O)([O-])OP(=O)([O-])OP(=O)([O-])[O-])[C@@H](O)[C@H]1O
- H2O (WATER; mnx:WATER), H2O, charge 0, SMILES [H]O[H]

The same reaction in each source database:
- BiGG: ADP C10H12N5O10P2 [cytosol] + H+ [cytosol] + Phosphate [cytosol] + 8-dehydrocholesterol; 3beta-Cholesta-5,8-dien-3-ol [extracellular] = ATP C10H12N5O13P3 [cytosol] + H2O H2O [cytosol] + 8-dehydrocholesterol; 3beta-Cholesta-5,8-dien-3-ol [cytosol]
- VMH: Water [cytosol] + ATP [cytosol] + 8-dehydrocholesterol [cytosol] => h [cytosol] + ADP [cytosol] + hydrogenphosphate [cytosol] + 8-dehydrocholesterol [extracellular]

Names: Active Transport of 8-Dehydrocholesterol

Source identifiers: BiGG CE1297t, VMH CE1297t
MetaNetX MNXR155137
